MNXR132854: cytokinin dehydrogenase

Reaction: Reduced acceptor (MNXM1102420) + 3-methyl-2-butenal (MNXM1359) + adenine (MNXM168) = N(6)-dimethylallyladenine (MNXM727256) + ubiquinone-0 (MNXM7858) + H2O (WATER)
Not balanced or not checked.
EC numbers: 1.5.99.12 (cytokinin dehydrogenase)

The same reaction in each source database:
- SABIO-RK 6656: H2O + N6-(delta2-Isopentenyl)-adenine + 2,3-Dimethoxy-5-methyl-1,4-benzoquinone = Adenine + Reduced acceptor + 3-Methylbut-2-enal
